Organism: Escherichia coli K-12 MG1655
General function: drug transmembrane transporter activity
Specific function: Multidrug resistance pump that participates in a low energy shock adaptive response.

Gene Ontology
Function: drug transmembrane transporter activity; integral component of membrane; plasma membrane

Protein: Multidrug resistance protein D (emrD, b3673, UniProt P31442)